EPHA4 (EPH receptor A4)
Signalling relations curated in SPIKE. Organism: Homo sapiens.

- Member of: RTKs (family)
- Interacts with: NGEF (IP) [PMID 16189514]; ARHGEF15 (IP) [PMID 16189514]; FYN (IP) [PMID 16713569]; EFNA1 (IP) [PMID 16189514]